CDK12: pathway-derived functional interactions
Reactome functional interaction network. Organism: Homo sapiens.

- CDK12 is acted on by [expression control] BRCA1, ETS1, FOXA1, FOXA2, NR3C1, TCF7L2.
- CDK12 is functionally linked, without direction, to [same complex, shared input] CCNH, CCNK, CCNT1, CCNT2, CDK7, CDK9, CTDP1, ELL, ELOA, ELOA2, ELOB, ELOC, ERCC2, ERCC3, GTF2F1, GTF2F2, GTF2H1, GTF2H2, GTF2H3, GTF2H4, GTF2H5, MNAT1, NELFA, NELFB, NELFCD, NELFE, POLR2A, POLR2B, POLR2C, POLR2D, POLR2E, POLR2F, POLR2G, POLR2H, POLR2I, POLR2J, POLR2K, POLR2L, SSRP1, SUPT16H, SUPT4H1, SUPT5H, TCEA1.